iEC1356_Bl21DE3: superoxide radicals degradation
Organism: Escherichia coli BL21(DE3)
1 reaction and 1 gene.
The model file names no subsystems; reactions are grouped by the subsystem or pathway that their identifiers have in BiGG, VMH, KEGG or MetaCyc, so a group may be only a fragment of its pathway.

reaction | equation | compartment | EC | gene rule | PMID
SPODMpp: Superoxide dismutase | 2 H+ + 2 Superoxide anion => Hydrogen peroxide + O2 | periplasm | 1.15.1.1 | ECD_RS08480 | - Closed in the default model.